MNXR193964: tetraacyldisaccharide 4'-kinase

Reaction: dephospho-lipid IVA (Brucella) + ATP = lipid IVA (Brucella) + H(+) + ADP
Mass and charge balanced.
Compounds:
- dephospho-lipid IVA (Brucella) (MNXM1132952; metacycM:CPD2B4Q-15), C68H129N4O18P, charge -2, SMILES CCCCCCCCCCCCC[C@@H](O)CC(=O)N[C@H]1[C@H](O)[C@@H](CO)O[C@@H](OC[C@H]2O[C@H](OP(=O)([O-])[O-])[C@H](NC(=O)C[C@H](O)CCCCCCCCC)[C@@H](NC(=O)C[C@H](O)CCCCCCCCCCCCC)[C@@H]2O)[C@@H]1NC(=O)C[C@H](O)CCCCCCCCC
- ATP (MNXM3; chebi:30616), C10H12N5O13P3, charge -4, SMILES NC1=NC=NC2=C1N=CN2[C@@H]1O[C@H](COP(=O)([O-])OP(=O)([O-])OP(=O)([O-])[O-])[C@@H](O)[C@H]1O
- lipid IVA (Brucella) (MNXM1132953; metacycM:CPD2B4Q-16), C68H128N4O21P2, charge -4, SMILES CCCCCCCCCCCCC[C@@H](O)CC(=O)N[C@@H]1[C@@H](NC(=O)C[C@H](O)CCCCCCCCC)[C@H](OC[C@H]2O[C@H](OP(=O)([O-])[O-])[C@H](NC(=O)C[C@H](O)CCCCCCCCC)[C@@H](NC(=O)C[C@H](O)CCCCCCCCCCCCC)[C@@H]2O)O[C@H](CO)[C@H]1OP(=O)([O-])[O-]
- H(+) (MNXM1; mnx:PROTON), H, charge 1, SMILES [H+]
- ADP (MNXM40333; chebi:456216), C10H12N5O10P2, charge -3, SMILES NC1=NC=NC2=C1N=CN2[C@@H]1O[C@H](COP(=O)([O-])OP(=O)([O-])[O-])[C@@H](O)[C@H]1O
EC numbers: 2.7.1.130 (tetraacyldisaccharide 4'-kinase)

The same reaction in each source database:
- MetaCyc RXN2B4Q-53: dephospho-lipid IVA (Brucella) + ATP => lipid IVA (Brucella) + ADP + H+
